Biomarcadores de função endotelial em doenças cardiovasculares: hipertensão
Biomarcadores de função endotelial em doenças cardiovasculares: hipertensão. Josynaria Araújo Neves, et al. J Vasc Bras. 2016 Jul-Sep;15(3):224-233. PMC5829760, F2

. ADMA pathway and its relationship with NO. ADMA: asymmetric dimethylarginine; SAM: S-adenosylmethionine; SAH: S-adenosylhomocysteine hydrolase; PRMT1: enzyme methyltransferase type 1; SDMA: symmetrical dimethylarginine; L-NMMA: NG-monomethyl-L-arginine; RAS: renin-angiotensin system; ROS: reactive oxygen species; eNOS: endothelial nitric oxide synthase enzyme; NO: nitric oxide synthesis.
